Pathway figure: Molecular system bioenergetics: regulation of substrate supply in response to heart energy demands
Paper: Molecular system bioenergetics: regulation of substrate supply in response to heart energy demands. Valdur Saks, et al. J Physiol. 2006 Dec 15;577(Pt 3):769-777. PMC1890373, Figure 2
Text mining of the figure suggests these Homo sapiens genes: CD36, GAPDH, ACY1, FEA, ATR, CKM

Caption: FFAs are taken up by a family of plasma membrane proteins (fatty acid transporter protein (FATP1), fatty acid translocase (CD36)) and in cytoplasm associated with fatty acid binding protein (FABP). FFAs are esterified to acyl-CoA via fatty acyl-CoA synthetase. The resulting acyl-CoA is then transported through the inner membrane of the mitochondrion, via the exchange of CoA for carnitine by carnitine palmitolyltransferase I (CPT I). Acylcarnitine is then transported by carnitine acylcarnitine translocase into the mitochondrial matrix where a reverse exchange takes place through the action of carnitine palmitoyltransferae II (CPT II). Once inside the mitochondrion acyl-CoA is a substrate for the β-oxidation pathway, resulting in acetyl-CoA production. Each round of β-oxidation produces 1 molecule of NADH, 1 molecule of FADH2 and 1 molecule of acetyl-CoA. Acetyl-CoA enters the TCA cycle, where it is further oxidized to CO2 with the concomitant generation of 3 molecules of NADH, 1 molecule of FADH2 and 1 molecule of ATP. Acetyl-CoA, which is formed in the mitochondrial matrix, can be transferred into the cytoplasm with participation of carnitine, carnitine acetyltransferases and carnitine acetyltranslocase (carnitine acetylcarnitine carrier complex, CAC). Glucose (GLU) is taken up by glucose transporter-4 (GLUT-4) and enters the Embden-Meyerhof pathway, which converts glucose via a series of reactions into 2 molecules of pyruvate (PYR). As a result of these reactions, a small amount of ATP and NADH are produced. G6P – glucose 6-phosphate; HK – hexokinase; PFK – phosphofructokinase; GLY – glycogen; F1,6diP – fructose-1,6-bisphosphate; GAPDH – glyceralhehydephosphate dehydrogenase; 1,3DPG – 1,3 diphosphoglycerate. The redox potential of NADH is transferred into the mitochondrial matrix via the malate–aspartate shuttle. OAA – oxaloacetate; Glut – glutamate; αKG –α-ketoglutarate; ASP – aspartate. Malate generated in the cytosol enters the matrix in exchange for α-ketoglutarate (αKG) and can be used to produce matrix NADH. Matrix oxaloacetate (OAA) is returned to the cytosol by conversion to ASP and exchange with glutamate (Glut). Most of the metabolic energy derived from glucose can come from the entry of pyruvate into the Krebs cycle and oxidative phosphorylation via acetyl-CoA production. NADH and FADH2 are oxidized in the respiratory chain (complexes I, II, III and IV). These pathways occur under aerobic conditions. Under anaerobic conditions, pyruvate can be converted to lactate. Feedback regulation of substrate supply occurs in the following way. A glucose–fatty acid cycle (Randle hypothesis): if glucose and FFAs are both present, FFAs inhibit the transport of glucose across the plasma membrane, acyl-CoA oxidation increases the mitochondrial ratios of acetyl-CoA/CoA and of NADH/NAD+, which inhibit the pyruvate dehydrogenase (PDH) complex, and increased citrate (produced in the Krebs cycle) can inhibit phosphofructokinase (PFK). These changes would slow down oxidation of glucose and pyruvate (PYR) and increase glucose-6-phosphate (G6P), which would inhibit hexokinase (HK), and decrease glucose transport. The mitochondrial creatine kinase (miCK) catalyses the direct transphosphorylation of intramitochondrially produced ATP and cytosolic creatine (Cr) into ADP and phosphocreatine (PCr). ADP enters the matrix space to stimulate oxidative phosphorylation, while PCr is transferred via cytosolic Cr/PCr shuttle to be used by functional coupling of CK with ATPases (acto-myosin ATPase and ion pumps); If the workload increases, ATP production and respiration are increased due to feedback signalling via the creatine kinase (CK) system, leading to decreased mitochondrial content of acetyl-CoA, which is transferred into the cytoplasm with participation of carnitine acetyl carrier (CAC). Acetyl-CoA carboxylase (ACC) is responsible for converting acetyl-CoA to malonyl-CoA, a potent inhibitor of CPT I, with the aim to avoid overloading the mitochondria with fatty acid oxidation intermediates, when the workload is decreased. Inactivation of ACC occurs via phosphorylation catalysed by AMP-activated protein kinase (AMPK). Phosphorylation and inactivation of ACC leads to a decrease in the concentration of malonyl-CoA. A fall in malonyl-CoA levels disinhibits CPT I, resulting in increased fatty acid oxidation. Malonyl-CoA is also converted back into acetyl-CoA in the malonyl-CoA decarboxylase (MCD) reaction. Increase in the workload increases the rate of acetyl-CoA consumption and that automatically decreases the malonyl-CoA content. The ACC and MCD regulation occur under stress conditions when the AMP/ATP ratios are increased, but are unlikely to occour under normal work-load conditions of the heart. Thus, AMPK may be envisaged as a modulator, under situations of cellular stress, rather than as a master on–off switch of fatty acid oxidation.
